EC 1.4.3.4: monoamine oxidase (BRENDA) (part 18 of 32)

IC50 (continued):
- 0.000458 mM for 3-bromo-1-hydroxy-2-(4-methylphenyl)-2,3-dihydropyrrolo[3,4-f]indole-5,7(1H,6H)-dione (pH 7.4, 37°C); Homo sapiens [Chirkova 2018]
- 0.00046 mM for (4Z)-1-benzyl-4-[(2E)-[(3-hydroxyphenyl)methylidene]hydrazinylidene]-3,4-dihydro-2lambda6,1-benzothiazine-2,2(1H)-dione (pH and temperature not specified in the publication); Homo sapiens [Ahmad 2018]
- 0.00046 mM for 7-(benzyloxy)-4-[2-(dimethylamino)ethyl]-2H-chromen-2-one (pH 7.4, temperature not specified in the publication, MAO-B); Rattus norvegicus [Pisani 2009]
- 0.00047 mM for (7-[(3-chlorobenzyl)oxy]-2-oxo-2H-chromen-4-yl)acetonitrile (pH 7.4, temperature not specified in the publication, MAO-A); Rattus norvegicus [Pisani 2009]
- 0.00047 mM for fumarate; Rattus norvegicus [Dunkel 2008]
- 0.000477 mM for 4-(4-chlorophenyl)-2-(2-cycloheptylidenehydrazinyl)-1,3-thiazole (MAO B, pH not specified in the publication, temperature not specified in the publication); Homo sapiens [Chimenti 2010a]
- 0.00048 mM for (E)-1-(4-phenoxyphenyl)-N-(prop-2-yn-1-yl)methanimine (MAO B, pH not specified in the publication, temperature not specified in the publication); Homo sapiens [Jia 2010]
- 0.00049 mM for (4Z)-1-benzyl-4-[(2E)-[(4-hydroxyphenyl)methylidene]hydrazinylidene]-3,4-dihydro-2lambda6,1-benzothiazine-2,2(1H)-dione (pH and temperature not specified in the publication); Homo sapiens [Ahmad 2018]
- 0.00049 mM for 1-(4-(3-methoxyphenyl)thiazol-2-yl)-2-(thiophen-2-ylmethylene)hydrazine (MAO B, pH 7.4, 37°C); Homo sapiens [Chimenti 2010b]
- 0.0005 mM for (4Z)-1-benzyl-4-[(2E)-[(3-hydroxyphenyl)methylidene]hydrazinylidene]-3,4-dihydro-2lambda6,1-benzothiazine-2,2(1H)-dione (pH and temperature not specified in the publication); Homo sapiens [Ahmad 2018]
- 0.0005 mM for 2-(7-[(3-chlorobenzyl)oxy]-2-oxo-2H-chromen-4-yl)-N-methylacetamide (pH 7.4, temperature not specified in the publication, MAO-A); Rattus norvegicus [Pisani 2009]
- 0.0005 mM for N,N'-[(1,5-dioxopentane-1,5-diyl)bis[piperazine-4,1-diyl(3-fluorobenzene-4,1-diyl)[(5R)-2-oxo-1,3-oxazolidine-3,5-diyl]methanediyl]]diacetamide (IC50: 0.0005 mM, at 0.15 mM kynuramine); Homo sapiens [Jones 2005]
- 0.0005 mM for pioglitazone (pH and temperature not specified in the publication); Homo sapiens [Ramsay 2018]
- 0.00051 mM for 4-[(dimethylamino)methyl]-7-[(3-fluorobenzyl)oxy]-2H-chromen-2-one (pH 7.4, temperature not specified in the publication, MAO-B); Rattus norvegicus [Pisani 2009]
- 0.000529 mM for 1-methoxy-5,7-dioxo-2-phenyl-1,2,3,5,6,7-hexahydropyrrolo[3,4-f]indole-3-carbaldehyde (pH 7.4, 37°C); Homo sapiens [Chirkova 2018]
- 0.00053 mM for 3-(2-furyl)-2-(N-allylthiocarbamoyl)-3,3a,4,5,6,7-hexahydro-2H-indazol (pH 7.6, 37°C, MAO-A); Rattus norvegicus [Goekhan-Kelekci 2009]
- 0.000532 mM for 3-(4-methoxybenzoyl)-1H-indole-5,6-dicarbonitrile (pH 7.4, 37°C); Homo sapiens [Chirkova 2018]
- 0.000534 mM for 8-[(3-fluorobenzyl)oxy]-1,3,7-trimethyl-3,7-dihydro-1H-purine-2,6-dione (pH not specified in the publication, temperature not specified in the publication, MAO-B); Papio anubis [Strydom 2010]
- 0.000538 mM for 1-(4-(3-methoxyphenyl)thiazol-2-yl)-2-(pyridin-3-ylmethylene)hydrazine (MAO A, pH 7.4, 37°C); Homo sapiens [Chimenti 2010b]
- 0.00054 mM for (4Z)-1-benzyl-4-[(2E)-[1-(pyridin-2-yl)ethylidene]hydrazinylidene]-3,4-dihydro-2lambda6,1-benzothiazine-2,2(1H)-dione (pH and temperature not specified in the publication); Homo sapiens [Ahmad 2018]
- 0.000542 mM for 8-[(3-fluorobenzyl)oxy]-1,3,7-trimethyl-3,7-dihydro-1H-purine-2,6-dione (pH not specified in the publication, temperature not specified in the publication, MAO-A); Homo sapiens [Strydom 2010]
- 0.000546 mM for 1,3,7-trimethyl-8-[(3-methylbenzyl)oxy]-3,7-dihydro-1H-purine-2,6-dione (pH not specified in the publication, temperature not specified in the publication, MAO-A); Homo sapiens [Strydom 2010]
- 0.00055 mM for (E)-N-(prop-2-yn-1-yl)-1-(3,4,5-trimethoxyphenyl)methanimine (MAO A, pH not specified in the publication, temperature not specified in the publication); Homo sapiens [Jia 2010]
- 0.00055 mM for 1-(4-(3-methoxyphenyl)thiazol-2-yl)-2-(1-(thiophen-2-yl)-ethylidene)hydrazine (MAO B, pH 7.4, 37°C); Homo sapiens [Chimenti 2010b]
- 0.000578 mM for 4-(2-hydrazinyl-1,3-oxazol-4-yl)benzene-1,2-diol (pH 7.4, temperature not specified in the publication); Homo sapiens [Qazi 2021]
- 0.000592 mM for 1-(4-(3-methoxyphenyl)thiazol-2-yl)-2-cyclopentylidenehydrazine (MAO A, pH 7.4, 37°C); Homo sapiens [Chimenti 2010b]
- 0.000602 mM for 6-amino-5-[(E)-3-(3-chloro-phenyl)-prop-2-en-(E)-ylideneamino]-1,3-dimethyl-1H-pyrimidine-2,4-dione (pH 7.4, 37°C); Papio sp. [Prins 2009]
- 0.000605 mM for 3-bromo-1-methoxy-2-(4-methoxyphenyl)-2,3-dihydropyrrolo[3,4-f]indole-5,7(1H,6H)-dione (pH 7.4, 37°C); Homo sapiens [Chirkova 2018]
- 0.00062 mM for succinate; Rattus norvegicus [Dunkel 2008]
- 0.00063 mM for (E)-1-(4-methoxy-2,3-dimethylphenyl)-N-(prop-2-yn-1-yl)methanimine (MAO B, pH not specified in the publication, temperature not specified in the publication); Homo sapiens [Jia 2010]
- 0.000636 mM for 1-(4-(3-methoxyphenyl)thiazol-2-yl)-2-(1-(thiophen-2-yl)-ethylidene)hydrazine (MAO A, pH 7.4, 37°C); Homo sapiens [Chimenti 2010b]
- 0.00064 mM for (4Z)-1-benzyl-4-[(2E)-[1-(4-fluorophenyl)ethylidene]hydrazinylidene]-3,4-dihydro-2lambda6,1-benzothiazine-2,2(1H)-dione (pH and temperature not specified in the publication); Homo sapiens [Ahmad 2018]
- 0.000644 mM for 4-[2-(2-cyclopentylidenehydrazinyl)-1,3-thiazol-4-yl]benzonitrile (MAO A, pH not specified in the publication, temperature not specified in the publication); Homo sapiens [Chimenti 2010a]
- 0.00065 mM for (E)-1-(2,3-dimethylphenyl)-N-(prop-2-yn-1-yl)methanimine (MAO A, pH not specified in the publication, temperature not specified in the publication); Homo sapiens [Jia 2010]
- 0.00065 mM for [(2E)-3-fluoro-2-phenylprop-2-en-1-yl]hydrazine; Homo sapiens [Dunkel 2008]
- 0.000652 mM for 2-(2-cyclohexylidenehydrazinyl)-4-(2,4-difluorophenyl)-1,3-thiazole (MAO B, pH not specified in the publication, temperature not specified in the publication); Homo sapiens [Chimenti 2010a]
- 0.00066 mM for (4Z)-1-benzyl-4-[(2E)-benzylidenehydrazinylidene]-3,4-dihydro-2lambda6,1-benzothiazine-2,2(1H)-dione (pH and temperature not specified in the publication); Homo sapiens [Ahmad 2018]
- 0.000662 mM for N-(3-chloro-4-fluorophenyl)-1-methyl-1H-indazole-5-carboxamide (isoform MAO-B, at pH 7.4, temperature not specified in the publication); Homo sapiens [Tzvetkov 2017]
- 0.00067 mM for 8-[(3-chlorobenzyl)oxy]-1,3,7-trimethyl-3,7-dihydro-1H-purine-2,6-dione (pH not specified in the publication, temperature not specified in the publication, MAO-B); Homo sapiens [Strydom 2010]
- 0.000679 mM for 1-(4-(3-methoxyphenyl)thiazol-2-yl)-2-(3-methylcyclohexylidene)hydrazine (MAO A, pH 7.4, 37°C); Homo sapiens [Chimenti 2010b]
- 0.000685 mM for 6-[(4-fluorophenyl)methoxy]-3-[(4-fluorophenyl)methyl]quinazolin-4(3H)-one (pH and temperature not specified in the publication); Homo sapiens [Qhobosheane 2019]
- 0.000698 mM for 1,3,7-trimethyl-8-[(3-methylbenzyl)oxy]-3,7-dihydro-1H-purine-2,6-dione (pH not specified in the publication, temperature not specified in the publication, MAO-B); Papio anubis [Strydom 2010]
- 0.000698 mM for 1-(4-(3-methoxyphenyl)thiazol-2-yl)-2-(pyridin-4-ylmethylene)hydrazine (MAO A, pH 7.4, 37°C); Homo sapiens [Chimenti 2010b]
- 0.0007 mM for malate; Rattus norvegicus [Dunkel 2008]
- 0.000708 mM for N-phenyl-1H-indazole-5-carboxamide (isoform MAO-B, at pH 7.4, temperature not specified in the publication); Rattus norvegicus [Tzvetkov 2017]
- 0.000711 mM for 2-[(2E)-2-(2-methylcyclohexylidene)hydrazinyl]-4-phenyl-1,3-thiazole (MAO B, pH not specified in the publication, temperature not specified in the publication); Homo sapiens [Chimenti 2010a]
- 0.000734 mM for 3-bromo-1-hydroxy-2-(4-methylphenyl)-2,3-dihydropyrrolo[3,4-f]indole-5,7(1H,6H)-dione (pH 7.4, 37°C); Homo sapiens [Chirkova 2018]
- 0.000737 mM for 1-(4-(3-methoxyphenyl)thiazol-2-yl)-2-(2-methylcyclohexylidene)hydrazine (MAO A, pH 7.4, 37°C); Homo sapiens [Chimenti 2010b]
- 0.000749 mM for 1-(4-(3-methoxyphenyl)thiazol-2-yl)-2-(4-methylcyclohexylidene)hydrazine (MAO A, pH 7.4, 37°C); Homo sapiens [Chimenti 2010b]
- 0.00075 mM for 4-chloro-N-(2-morpholinoethyl)nicotinamide (pH 7.4, 37°C, MAO-A); Rattus norvegicus [Shi 2010]
- 0.00076 mM for 3-chloro-N-(2-methyl-1H-indol-5-yl)benzamide (pH 7.4, 37°C, MAO-B); Homo sapiens [Prins 2010]
- 0.000772 mM for 1-(4-(3-methoxyphenyl)thiazol-2-yl)-2-(pentan-3-ylidene)hydrazine (MAO B, pH 7.4, 37°C); Homo sapiens [Chimenti 2010b]
- 0.0008 mM for 1-(4-(3-methoxyphenyl)thiazol-2-yl)-2-((1H-indol-3-yl)-methylene)-hydrazine (MAO B, pH 7.4, 37°C); Homo sapiens [Chimenti 2010b]
- 0.000813 mM for 3-(4-methoxybenzoyl)-1H-indole-5,6-dicarbonitrile (pH 7.4, 37°C); Homo sapiens [Chirkova 2018]
- 0.000824 mM for 1-(4-(3-methoxyphenyl)thiazol-2-yl)-2-(pentan-3-ylidene)hydrazine (MAO A, pH 7.4, 37°C); Homo sapiens [Chimenti 2010b]
- 0.000832 mM for 5-(4-[(6-hydroxy-2,5,7,8-tetramethyl-3,4-dihydro-2H-chromen-2-yl)methoxy]benzyl)-1,3-thiazolidine-2,4-dione (MAO-B, pH not specified in the publication, temperature not specified in the publication); Homo sapiens [Geldenhuys 2010]
- 0.000836 mM for 1-(4-(3-methoxyphenyl)thiazol-2-yl)-2-(2-methylcyclopentylidene)hydrazine (MAO A, pH 7.4, 37°C); Homo sapiens [Chimenti 2010b]
- 0.00084 mM for 3-[(E)-(prop-2-yn-1-ylimino)methyl]naphthalen-2-ol (MAO B, pH not specified in the publication, temperature not specified in the publication); Homo sapiens [Jia 2010]
- 0.000847 mM for 4-([6-[(4-cyanophenyl)methoxy]-4-oxoquinazolin-3(4H)-yl]methyl)benzonitrile (pH and temperature not specified in the publication); Homo sapiens [Qhobosheane 2019]
- 0.00087 mM for 1-methoxy-2-(4-methoxyphenyl)-5,7-dioxo-1,2,3,5,6,7-hexahydropyrrolo[3,4-f]indole-3-carbaldehyde (pH 7.4, 37°C); Homo sapiens [Chirkova 2018]
- 0.000872 mM for 1-(4-(3-methoxyphenyl)thiazol-2-yl)-2-(pentan-2-ylidene)hydrazine (MAO B, pH 7.4, 37°C); Homo sapiens [Chimenti 2010b]
- 0.000875 mM for 1-(4-(3-methoxyphenyl)thiazol-2-yl)-2-(benzodioxol-5-ylmethylene)hydrazine (MAO A, pH 7.4, 37°C); Homo sapiens [Chimenti 2010b]
- 0.00088 mM for 2-ethoxy-6-[(E)-(prop-2-yn-1-ylimino)methyl]phenol (MAO A, pH not specified in the publication, temperature not specified in the publication); Homo sapiens [Jia 2010]
- 0.00089 mM for 5-chloro-2-[(prop-2-yn-1-ylamino)methyl]phenol (MAO A, pH not specified in the publication, temperature not specified in the publication); Homo sapiens [Jia 2010]
- 0.0009 mM for 5-chloro-2-[(E)-(prop-2-yn-1-ylimino)methyl]phenol (MAO A, pH not specified in the publication, temperature not specified in the publication); Homo sapiens [Jia 2010]
- 0.000912 mM for 3-(3-nitrophenyl)-5H-indeno[2,1-e][1,2,4]triazin-5-one (pH 7.4, 37°C); Rattus norvegicus [Carotti 2007]
- 0.00092 mM for 2-(2-cycloheptylidenehydrazinyl)-4-(4-methylphenyl)-1,3-thiazole (MAO B, pH not specified in the publication, temperature not specified in the publication); Homo sapiens [Chimenti 2010a]
- 0.00094 mM for 2-(2-cycloheptylidenehydrazinyl)-4-(2,4-dichlorophenyl)-1,3-thiazole (MAO B, pH not specified in the publication, temperature not specified in the publication); Homo sapiens [Chimenti 2010a]
- 0.00094 mM for 8-[(3-bromobenzyl)oxy]-1,3,7-trimethyl-3,7-dihydro-1H-purine-2,6-dione (pH not specified in the publication, temperature not specified in the publication, MAO-B); Homo sapiens [Strydom 2010]
- 0.00099 mM for 3-chlorobenzoic acid 2-oxo-2,3-dihydro-benzofuran-5-yl ester (pH 7.4, 37°C, MAO-B); Homo sapiens [Prins 2010]
- 0.00099 mM for 5-nitroindazole (pH 7.4, 37°C, MAO-B); Homo sapiens [BRENDA reference 712076]
- 0.000997 mM for 4-(aminomethyl)-2-oxo-2H-chromen-7-yl 3-chlorobenzenesulfonate (isoform MAO-A, pH and temperature not specified in the publication); Rattus norvegicus [Pisani 2013]
- 0.001 mM for (5R,5'R)-3,3'-[1,4-diazepane-1,4-diylbis(3-fluorobenzene-4,1-diyl)]bis[5-(hydroxymethyl)-1,3-oxazolidin-2-one] (IC50: 0.001mM, at 0.15 mM kynuramine); Homo sapiens [Jones 2005]
- 0.001 mM for 2-(1-acetyl-5-phenyl-4,5-dihydro-1H-pyrazol-3-yl)benzene-1,3-diol (IC50: 0.001 mM, MAO-A); Bos taurus [Chimenti 2006b]
- 0.001 mM for 2-(7-[(3-hydroxybenzyl)oxy]-2-oxo-2H-chromen-4-yl)acetamide (pH 7.4, temperature not specified in the publication, MAO-B); Rattus norvegicus [Pisani 2009]
- 0.001 mM for 2-[6-[(3-chlorobenzyl)oxy]-1-benzofuran-3-yl]-N-methylacetamide (isoform MAO-A, pH and temperature not specified in the publication); Rattus norvegicus [Pisani 2013]
- 0.001 mM for 3-(3-methoxyphenyl)-1-phenyl-4,5-dihydro-1H-pyrazole (IC50: 0.001 mM, MAO-B); Bos taurus [Chimenti 2006b]
- 0.001 mM for [2-(4-chlorophenyl)prop-2-en-1-yl]hydrazine; Homo sapiens [Dunkel 2008]
- 0.00101 mM for 8-[(3-methoxybenzyl)oxy]-1,3,7-trimethyl-3,7-dihydro-1H-purine-2,6-dione (pH not specified in the publication, temperature not specified in the publication, MAO-A); Homo sapiens [Strydom 2010]
- 0.00102 mM for (4Z)-1-benzyl-4-[(2E)-[(4-nitrophenyl)methylidene]hydrazinylidene]-3,4-dihydro-2lambda6,1-benzothiazine-2,2(1H)-dione (pH and temperature not specified in the publication); Homo sapiens [Ahmad 2018]
- 0.00103 mM for (2E)-1-(2-hydroxy-4-[(3-methylbut-2-en-1-yl)oxy]phenyl)-3-(4-methylphenyl)prop-2-en-1-one (pH 7.4, 37°C, MAO-B); Homo sapiens [Chimenti 2009b]
- 0.00104 mM for 2-chloro-5-[(E)-(prop-2-yn-1-ylimino)methyl]phenol (MAO A, pH not specified in the publication, temperature not specified in the publication); Homo sapiens [Jia 2010]
- 0.00105 mM for 3-bromo-1-hydroxy-2-phenyl-2,3-dihydropyrrolo[3,4-f]indole-5,7(1H,6H)-dione (pH 7.4, 37°C); Homo sapiens [Chirkova 2018]
- 0.001055 mM for 2-(2-cyclopentylidenehydrazinyl)-4-(4-methoxyphenyl)-1,3-thiazole (MAO A, pH not specified in the publication, temperature not specified in the publication); Homo sapiens [Chimenti 2010a]
- 0.00106 mM for 1-(4-(3-methoxyphenyl)thiazol-2-yl)-2-cyclopentylidenehydrazine (MAO B, pH 7.4, 37°C); Homo sapiens [Chimenti 2010b]
- 0.00107 mM for (4Z)-1-benzyl-4-[(2E)-[1-(4-chlorophenyl)ethylidene]hydrazinylidene]-3,4-dihydro-2lambda6,1-benzothiazine-2,2(1H)-dione (pH and temperature not specified in the publication); Homo sapiens [Ahmad 2018]
- 0.00107 mM for 8-[(3-fluorobenzyl)oxy]-1,3,7-trimethyl-3,7-dihydro-1H-purine-2,6-dione (pH not specified in the publication, temperature not specified in the publication, MAO-B); Homo sapiens [Strydom 2010]
- 0.0011 mM for 3-(2-thienyl)-2-thiocarbamoyl-2,3,4,5,6,7-hexahydro-1H-indazol (pH 7.6, 37°C, MAO-B); Rattus norvegicus [Goekhan-Kelekci 2009]
- 0.00112 mM for 7-[(3-chlorobenzyl)oxy]-4-[(dimethylamino)methyl]-2H-chromen-2-one (pH 7.4, temperature not specified in the publication, MAO-B); Rattus norvegicus [Pisani 2009]
- 0.00114 mM for (E)-N-(prop-2-yn-1-yl)-1-[4-(pyridin-2-yl)phenyl]methanimine (MAO B, pH not specified in the publication, temperature not specified in the publication); Homo sapiens [Jia 2010]
- 0.00114 mM for 1-(4-(3-methoxyphenyl)thiazol-2-yl)-2-(pyridin-4-ylmethylene)hydrazine (MAO B, pH 7.4, 37°C); Homo sapiens [Chimenti 2010b]
- 0.00115 mM for 1-(4-(3-methoxyphenyl)thiazol-2-yl)-2-(heptan-2-ylidene)hydrazine (MAO A, pH 7.4, 37°C); Homo sapiens [Chimenti 2010b]
- 0.00119 mM for 3-acetyl-1-(acetyloxy)-2-(thiophen-2-yl)-1H-indole-5,6-dicarbonitrile (pH 7.4, 37°C); Homo sapiens [Chirkova 2018]
- 0.00119 mM for 3-bromo-1-hydroxy-2-(4-methoxyphenyl)-2,3-dihydropyrrolo[3,4-f]indole-5,7(1H,6H)-dione (pH 7.4, 37°C); Homo sapiens [Chirkova 2018]
- 0.0012 mM for (E)-cinnamic acid 2-oxo-2,3-dihydro-benzofuran-5-yl ester (pH 7.4, 37°C, MAO-B); Homo sapiens [Prins 2010]
- 0.00124 mM for 8-(benzyloxy)-1,3,7-trimethyl-3,7-dihydro-1H-purine-2,6-dione (pH not specified in the publication, temperature not specified in the publication, MAO-B); Homo sapiens [Strydom 2010]
- 0.00125 mM for (2E)-3-(4-chlorophenyl)-1-(2-hydroxy-4-[(3-methylbut-2-en-1-yl)oxy]phenyl)prop-2-en-1-one (pH 7.4, 37°C, MAO-B); Homo sapiens [Chimenti 2009b]
- 0.00126 mM for (4Z)-1-benzyl-4-[(2E)-[(2-hydroxy-3-methoxyphenyl)methylidene]hydrazinylidene]-3,4-dihydro-2lambda6,1-benzothiazine-2,2(1H)-dione (pH and temperature not specified in the publication); Homo sapiens [Ahmad 2018]
- 0.00127 mM for 3-(2-furyl)-2-thiocarbamoyl-2,3,4,5,6,7-hexahydro-1H-indazol (pH 7.6, 37°C, MAO-B); Rattus norvegicus [Goekhan-Kelekci 2009]
- 0.00129 mM for 1-methoxy-2-(4-methylphenyl)-5,7-dioxo-1,2,3,5,6,7-hexahydropyrrolo[3,4-f]indole-3-carbaldehyde (pH 7.4, 37°C); Homo sapiens [Chirkova 2018]
- 0.0013 mM for (2-phenylprop-2-en-1-yl)hydrazine; Homo sapiens [Dunkel 2008]
- 0.0013 mM for 2-[2-oxo-7-(pyridin-3-ylmethoxy)-2H-chromen-4-yl]acetamide (pH 7.4, temperature not specified in the publication, MAO-B); Rattus norvegicus [Pisani 2009]
- 0.00131 mM for 1-(4-(3-methoxyphenyl)thiazol-2-yl)-2-(pentan-2-ylidene)hydrazine (MAO A, pH 7.4, 37°C); Homo sapiens [Chimenti 2010b]
- 0.00132 mM for 3-bromo-1-hydroxy-2-phenyl-2,3-dihydropyrrolo[3,4-f]indole-5,7(1H,6H)-dione (pH 7.4, 37°C); Homo sapiens [Chirkova 2018]
- 0.00133 mM for (4Z)-1-benzyl-4-[(2E)-[(4-nitrophenyl)methylidene]hydrazinylidene]-3,4-dihydro-2lambda6,1-benzothiazine-2,2(1H)-dione (pH and temperature not specified in the publication); Homo sapiens [Ahmad 2018]
- 0.00136 mM for 3-(2-furyl)-2-thiocarbamoyl-2,3,4,5,6,7-hexahydro-1H-indazol (pH 7.6, 37°C, MAO-A); Rattus norvegicus [Goekhan-Kelekci 2009]
- 0.00136 mM for N-(3-chloro-4-fluorophenyl)-2-methyl-2H-indazole-5-carboxamide (isoform MAO-B, at pH 7.4, temperature not specified in the publication); Rattus norvegicus [Tzvetkov 2017]
- 0.00137 mM for (E)-1-(2-chloro-4-fluorophenyl)-N-(prop-2-yn-1-yl)methanimine (MAO A, pH not specified in the publication, temperature not specified in the publication); Homo sapiens [Jia 2010]
- 0.00137 mM for 2-ethoxy-6-[(E)-(prop-2-yn-1-ylimino)methyl]phenol (MAO B, pH not specified in the publication, temperature not specified in the publication); Homo sapiens [Jia 2010]
- 0.00138 mM for (4Z)-1-benzyl-4-[(2E)-[(4-methylphenyl)methylidene]hydrazinylidene]-3,4-dihydro-2lambda6,1-benzothiazine-2,2(1H)-dione (pH and temperature not specified in the publication); Homo sapiens [Ahmad 2018]
- 0.00138 mM for 1-(4-(3-methoxyphenyl)thiazol-2-yl)-2-(octan-2-ylidene)hydrazine (MAO A, pH 7.4, 37°C); Homo sapiens [Chimenti 2010b]
- 0.00141 mM for (2E)-1,3-diphenylprop-2-en-1-one (pH 7.4, 37°C, MAO-B); Homo sapiens [Chimenti 2009b]
- 0.00142 mM for (2E)-3-chloro-2-(6-nitro-1,3-dioxo-2,3-dihydro-1H-isoindol-5-yl)-3-phenylprop-2-enal (pH 7.4, 37°C); Homo sapiens [Chirkova 2018]
- 0.00144 mM for 2-[7-(benzyloxy)-2-oxo-2H-chromen-4-yl]acetohydrazide (pH 7.4, temperature not specified in the publication, MAO-A); Rattus norvegicus [Pisani 2009]
- 0.00145 mM for 1-(4-(3-methoxyphenyl)thiazol-2-yl)-2-(3-methylcyclopentylidene)hydrazine (MAO A, pH 7.4, 37°C); Homo sapiens [Chimenti 2010b]
- 0.00145 mM for 3-(4-nitrophenyl)-1-phenyl-4,5-dihydro-1H-pyrazole (IC50: 0.00145 mM, MAO-B); Bos taurus [Chimenti 2006b]
- 0.00159 mM for 8-[(3-methoxybenzyl)oxy]-1,3,7-trimethyl-3,7-dihydro-1H-purine-2,6-dione (pH not specified in the publication, temperature not specified in the publication, MAO-B); Papio anubis [Strydom 2010]
- 0.0016 mM for (2E,4E,12E)-13-(1,3-benzodioxol-5-yl)-N-(2-methylpropyl)trideca-2,4,12-trienamide (inhibition of MAO-B); Mus musculus [Lee 2008b]
- 0.0016 mM for methyl (2E,4E)-5-(1,3-benzodioxol-5-yl)penta-2,4-dienoate (inhibition of MAO-B); Homo sapiens [Upadhyay 2009]
- 0.00161 mM for (4Z)-1-benzyl-4-[(2E)-[(2-nitrophenyl)methylidene]hydrazinylidene]-3,4-dihydro-2lambda6,1-benzothiazine-2,2(1H)-dione (pH and temperature not specified in the publication); Homo sapiens [Ahmad 2018]
- 0.00161 mM for (E)-1-(2-chloro-4-fluorophenyl)-N-(prop-2-yn-1-yl)methanimine (MAO B, pH not specified in the publication, temperature not specified in the publication); Homo sapiens [Jia 2010]
- 0.00168 mM for 1-(4-(3-methoxyphenyl)thiazol-2-yl)-2-(1-(furan-2-yl)ethylidene)-hydrazine (MAO B, pH 7.4, 37°C); Homo sapiens [Chimenti 2010b]
- 0.0017 mM for 3-(2-thienyl)-2-(N-methylthiocarbamoyl)-3,3a,4,5,6,7-hexahydro-2H-indazol (pH 7.6, 37°C, MAO-B); Rattus norvegicus [Goekhan-Kelekci 2009]
- 0.0017 mM for 4-[(methylamino)methyl]-2-oxo-2H-chromen-7-yl 3-chlorobenzenesulfonate (isoform MAO-B, pH and temperature not specified in the publication); Rattus norvegicus [Pisani 2013]
- 0.00171 mM for (E)-1-(5-bromo-2-methoxyphenyl)-N-(prop-2-yn-1-yl)methanimine (MAO A, pH not specified in the publication, temperature not specified in the publication); Homo sapiens [Jia 2010]
- 0.00172 mM for Clorgyline (isoform MAO-A, at pH 7.6 and 37°C); Rattus norvegicus [Koc 2014]
- 0.00174 mM for N-(3,4-dichlorophenyl)-2-methyl-2H-indazole-5-carboxamide (isoform MAO-A, at pH 7.4, temperature not specified in the publication); Rattus norvegicus [Tzvetkov 2017]
- 0.00177 mM for 8-(benzyloxy)-1,3,7-trimethyl-3,7-dihydro-1H-purine-2,6-dione (pH not specified in the publication, temperature not specified in the publication, MAO-A); Homo sapiens [Strydom 2010]
- 0.00178 mM for 1-(4-(3-methoxyphenyl)thiazol-2-yl)-2-cycloheptylidene-hydrazine (MAO A, pH 7.4, 37°C); Homo sapiens [Chimenti 2010b]
- 0.0018 mM for 2-chloro-N-(2-morpholinoethyl)nicotinamide (pH 7.4, 37°C, MAO-B); Rattus norvegicus [Shi 2010]
- 0.0018 mM for 3-(2,4-dimethoxyphenyl)-1-phenyl-4,5-dihydro-1H-pyrazole (IC50: 0.0018 mM, MAO-A); Bos taurus [Chimenti 2006b]
- 0.0018 mM for 7-(benzyloxy)-4-[(dimethylamino)methyl]-2H-chromen-2-one (pH 7.4, temperature not specified in the publication, MAO-B); Rattus norvegicus [Pisani 2009]
- 0.00185 mM for [Cu(2-[4-[bis(4-fluorophenyl)methyl]pipera-zin-1-yl]acetic acid)2(H2O)] (pH and temperature not specified in the publication); Rattus norvegicus [Yang 2017]
- 0.00187 mM for (4Z)-1-benzyl-4-[(2E)-[(2-chlorophenyl)methylidene]hydrazinylidene]-3,4-dihydro-2lambda6,1-benzothiazine-2,2(1H)-dione (pH and temperature not specified in the publication); Homo sapiens [Ahmad 2018]
- 0.00188 mM for N-(3,4-difluorophenyl)-2-methyl-2H-indazole-5-carboxamide (isoform MAO-A, at pH 7.4, temperature not specified in the publication); Rattus norvegicus [Tzvetkov 2017]
- 0.0019 mM for 2-bromo-N-(3-morpholinopropyl)nicotinamide (pH 7.4, 37°C, MAO-B); Rattus norvegicus [Shi 2010]
- 0.0019 mM for 3-[(4-fluorophenoxy)methyl]-5H-indeno[1,2-c]pyridazin-5-one (pH 7.4, 37°C); Rattus norvegicus [Carotti 2007]
- 0.00191 mM for 1-(4-(3-methoxyphenyl)thiazol-2-yl)-2-cyclohexylidenehydrazine (MAO A, pH 7.4, 37°C); Homo sapiens [Chimenti 2010b]
- 0.002 mM for 2-(7-[(3-fluorobenzyl)oxy]-2-oxo-2H-chromen-4-yl)propanamide (pH 7.4, temperature not specified in the publication, MAO-A); Rattus norvegicus [Pisani 2009]
- 0.002 mM for 2-[1-acetyl-5-(4-chlorophenyl)-4,5-dihydro-1H-pyrazol-3-yl]benzene-1,3-diol (IC50: 0.002 mM, MAO-A); Bos taurus [Chimenti 2006b]
- 0.002 mM for 2-[2-oxo-7-(pyridin-4-ylmethoxy)-2H-chromen-4-yl]acetamide (pH 7.4, temperature not specified in the publication, MAO-B); Rattus norvegicus [Pisani 2009]
- 0.002 mM for 3-(2-thienyl)-2-(N-allylthiocarbamoyl)-3,3a,4,5,6,7-hexahydro-2H-indazol (pH 7.6, 37°C, MAO-B); Rattus norvegicus [Goekhan-Kelekci 2009]
- 0.002 mM for 4-(aminomethyl)-7-[(3-chlorobenzyl)oxy]-2H-chromen-2-one (pH 7.4, temperature not specified in the publication, MAO-A); Rattus norvegicus [Pisani 2009]
- 0.002 mM for [2-(2-methylphenyl)prop-2-en-1-yl]hydrazine; Homo sapiens [Dunkel 2008]
- 0.002019 mM for 2-(2-cyclopentylidenehydrazinyl)-4-(4-methylphenyl)-1,3-thiazole (MAO A, pH not specified in the publication, temperature not specified in the publication); Homo sapiens [Chimenti 2010a]
- 0.00207 mM for 7-[(3-chlorophenyl)methoxy]-4-(methylaminomethyl)chromen-2-one (MAO-B, pH not specified in the publication, temperature not specified in the publication); Homo sapiens [Geldenhuys 2010]
- 0.0021 mM for 3-(2-thienyl)-2-thiocarbamoyl-2,3,4,5,6,7-hexahydro-1H-indazol (pH 7.6, 37°C, MAO-A); Rattus norvegicus [Goekhan-Kelekci 2009]
- 0.00214 mM for (4Z)-1-benzyl-4-[(2E)-[(4-hydroxyphenyl)methylidene]hydrazinylidene]-3,4-dihydro-2lambda6,1-benzothiazine-2,2(1H)-dione (pH and temperature not specified in the publication); Homo sapiens [Ahmad 2018]
- 0.00219 mM for (E)-1-(5-bromo-2-methoxyphenyl)-N-(prop-2-yn-1-yl)methanimine (MAO B, pH not specified in the publication, temperature not specified in the publication); Homo sapiens [Jia 2010]
- 0.0022 mM for (Z)-3-fluoro-2-(4-methoxybenzyl)allylamine hydrochloride; Homo sapiens [ORourke 2008]
- 0.0022 mM for 1-hydroxy-3-(4-methylbenzoyl)pyrrolo[3,4-f]indole-5,7(1H,6H)-dione (pH 7.4, 37°C); Homo sapiens [Chirkova 2018]
- 0.00222 mM for (2E)-3-chloro-2-(6-nitro-1,3-dioxo-2,3-dihydro-1H-isoindol-5-yl)-3-(thiophen-2-yl)prop-2-enal (pH 7.4, 37°C); Homo sapiens [Chirkova 2018]
- 0.00229 mM for [(5E)-2,4-dioxo-5-(phenylimino)-1,3-thiazolidin-3-yl]acetonitrile (MAO-B, pH not specified in the publication, temperature not specified in the publication); Homo sapiens [Geldenhuys 2010]
- 0.0023 mM for Deprenyl (IC50: 0.0023 mM); Homo sapiens [Geha 2002]
- 0.00231 mM for 1-methoxy-5,7-dioxo-2-phenyl-1,2,3,5,6,7-hexahydropyrrolo[3,4-f]indole-3-carbaldehyde (pH 7.4, 37°C); Homo sapiens [Chirkova 2018]
- 0.002318 mM for 2-(2-cyclopentylidenehydrazinyl)-4-(2,4-difluorophenyl)-1,3-thiazole (MAO A, pH not specified in the publication, temperature not specified in the publication); Homo sapiens [Chimenti 2010a]
- 0.00234 mM for 5-chloro-2-[(prop-2-yn-1-ylamino)methyl]phenol (MAO B, pH not specified in the publication, temperature not specified in the publication); Homo sapiens [Jia 2010]
- 0.00234 mM for methyl 4'-[(E)-(prop-2-yn-1-ylimino)methyl]biphenyl-4-carboxylate (MAO B, pH not specified in the publication, temperature not specified in the publication); Homo sapiens [Jia 2010]
- 0.002373 mM for 4-(4-methoxyphenyl)-2-[(2E)-2-(2-methylcyclohexylidene)hydrazinyl]-1,3-thiazole (MAO B, pH not specified in the publication, temperature not specified in the publication); Homo sapiens [Chimenti 2010a]
- 0.002411 mM for 4-(4-chlorophenyl)-2-[2-(4-methylcyclohexylidene)hydrazinyl]-1,3-thiazole (MAO B, pH not specified in the publication, temperature not specified in the publication); Homo sapiens [Chimenti 2010a]
- 0.00243 mM for 2-[(E)-(prop-2-yn-1-ylimino)methyl]benzene-1,4-diol (MAO B, pH not specified in the publication, temperature not specified in the publication); Homo sapiens [Jia 2010]
- 0.00249 mM for 8-(benzyloxy)-1,3,7-trimethyl-3,7-dihydro-1H-purine-2,6-dione (pH not specified in the publication, temperature not specified in the publication, MAO-B); Papio anubis [Strydom 2010]
- 0.0025 mM for 2-[7-(3-chlorobenzyloxy)-2-oxo-2H-chromen-4-yl]acetohydrazide (pH 7.4, temperature not specified in the publication, MAO-A); Rattus norvegicus [Pisani 2009]
- 0.0025 mM for 3-(2-thienyl)-2-(N-ethylthiocarbamoyl)-3,3a,4,5,6,7-hexahydro-2H-indazol (pH 7.6, 37°C, MAO-B); Rattus norvegicus [Goekhan-Kelekci 2009]
- 0.00251 mM for 3-(phenoxymethyl)-5H-indeno[1,2-c]pyridazin-5-one (pH 7.4, 37°C); Rattus norvegicus [Carotti 2007]
- 0.00252 mM for 6-nitroindazole (pH 7.4, 37°C, MAO-B); Homo sapiens [BRENDA reference 712076]
- 0.00258 mM for (4Z)-1-benzyl-4-[(2E)-[(4-hydroxy-3-methoxyphenyl)methylidene]hydrazinylidene]-3,4-dihydro-2lambda6,1-benzothiazine-2,2(1H)-dione (pH and temperature not specified in the publication); Homo sapiens [Ahmad 2018]
- 0.0026 mM for 2-chloro-N-(2-morpholinoethyl)nicotinamide (pH 7.4, 37°C, MAO-A); Rattus norvegicus [Shi 2010]
- 0.0026 mM for 3-(2-thienyl)-2-(N-methylthiocarbamoyl)-3,3a,4,5,6,7-hexahydro-2H-indazol (pH 7.6, 37°C, MAO-A); Rattus norvegicus [Goekhan-Kelekci 2009]
- 0.00272 mM for Pargyline; Rattus norvegicus [Sunal 2007]
- 0.00273 mM for 3-(2-furyl)-2-(N-ethylthiocarbamoyl)-3,3a,4,5,6,7-hexahydro-2H-indazol (pH 7.6, 37°C, MAO-B); Rattus norvegicus [Goekhan-Kelekci 2009]
- 0.002762 mM for 4-(4-methoxyphenyl)-2-[(2E)-2-(2-methylcyclohexylidene)hydrazinyl]-1,3-thiazole (MAO A, pH not specified in the publication, temperature not specified in the publication); Homo sapiens [Chimenti 2010a]
- 0.00279 mM for 3-butanoyl-1-(butanoyloxy)-2-(thiophen-2-yl)-1H-indole-5,6-dicarbonitrile (pH 7.4, 37°C); Homo sapiens [Chirkova 2018]
- 0.0028 mM for 2-[7-(benzyloxy)-2-oxo-2H-chromen-4-yl]-N-methylacetamide (pH 7.4, temperature not specified in the publication, MAO-A); Rattus norvegicus [Pisani 2009]
- 0.0028 mM for 3-(2-furyl)-2-(N-ethylthiocarbamoyl)-3,3a,4,5,6,7-hexahydro-2H-indazol (pH 7.6, 37°C, MAO-A); Rattus norvegicus [Goekhan-Kelekci 2009]
- 0.0028 mM for [(2E)-3-fluoro-2-phenylprop-2-en-1-yl]hydrazine; Homo sapiens [Dunkel 2008]
- 0.00283 mM for 3,5-dimethyl-(1H-pyrrol-2-ylmethylene)-prop-2-ynyl-amine (MAO B, pH not specified in the publication, temperature not specified in the publication); Homo sapiens [Jia 2010]
- 0.00285 mM for Pargyline (no preincubation, monoamine oxidase B); Rattus norvegicus [Palaska 2008]
- 0.00287 mM for N-(3,4-dichlorophenyl)-1-(2-methoxyethyl)-1H-indazole-5-carboxamide (isoform MAO-A, at pH 7.4, temperature not specified in the publication); Homo sapiens [Tzvetkov 2017]
- 0.0029 mM for 3-(2-furyl)-2-(N-methylthiocarbamoyl)-3,3a,4,5,6,7-hexahydro-2H-indazol (pH 7.6, 37°C, MAO-B); Rattus norvegicus [Goekhan-Kelekci 2009]
- 0.00291 mM for 1-(4-(3-methoxyphenyl)thiazol-2-yl)-2-(pyridin-3-ylmethylene)hydrazine (MAO B, pH 7.4, 37°C); Homo sapiens [Chimenti 2010b]
- 0.002911 mM for 4-(4-chlorophenyl)-2-(2-cyclohexylidenehydrazinyl)-1,3-thiazole (MAO A, pH not specified in the publication, temperature not specified in the publication); Homo sapiens [Chimenti 2010a]

References:
[Geha 2002] Geha, R.M.; Chen, K.; Wouters, J.; Ooms, F.; Shih, J.C. Analysis of conserved active site residues in monoamine oxidase A and B and their three-dimensional molecular modeling (2002), J. Biol. Chem., 277, 17209-17216.
[Jones 2005] Jones, T.Z.; Fleming, P.; Eyermann, C.J.; Gravestock, M.B.; Ramsay, R.R. Orientation of oxazolidinones in the active site of monoamine oxidase (2005), Biochem. Pharmacol., 70, 407-416.
[Chimenti 2006b] Chimenti, F.; Bolasco, A.; Manna, F.; Secci, D.; Chimenti, P.; Granese, A.; Befani, O.; Turini, P.; Cirilli, R.; La Torre, F.; Alcaro, S.; Ortuso, F.; Langer, T. Synthesis, biological evaluation and 3D-QSAR of 1,3,5-trisubstituted-4,5-dihydro-(1H)-pyrazole derivatives as potent and highly selective monoamine oxidase A inhibitors (2006), Curr. Med. Chem., 13, 1411-1428.
[Palaska 2008] Palaska, E.; Aydin, F.; Ucar, G.; Erol, D. Synthesis and monoamine oxidase inhibitory activities of 1-thiocarbamoyl-3,5-diphenyl-4,5-dihydro-1H-pyrazole derivatives (2008), Arch. Pharm., 341, 209-215.
[Dunkel 2008] Dunkel, P.; Gelain, A.; Barlocco, D.; Haider, N.; Gyires, K.; Sperlagh, B.; Magyar, K.; Maccioni, E.; Fadda, A.; Matyus, P. Semicarbazide-sensitive amine oxidase/vascular adhesion protein 1: recent developments concerning substrates and inhibitors of a promising therapeutic target (2008), Curr. Med. Chem., 15, 1827-1839.
[Carotti 2007] Carotti, A.; Catto, M.; Leonetti, F.; Campagna, F.; Soto-Otero, R.; Mendez-Alvarez, E.; Thull, U.; Testa, B.; Altomare, C. Synthesis and monoamine oxidase inhibitory activity of new pyridazine-, pyrimidine- and 1,2,4-triazine-containing tricyclic derivatives (2007), J. Med. Chem., 50, 5364-5371.
[Sunal 2007] Sunal, S.G.; Yabanoglu, S.; Yesilada, A.; Ucar, G. Monoamine oxidase inhibitory activities of novel 3,4-dihydroquinolin-(1H)-2-one derivatives (2007), J. Neural Transm., 114, 717-719.
[ORourke 2008] ORourke, A.M.; Wang, E.Y.; Miller, A.; Podar, E.M.; Scheyhing, K.; Huang, L.; Kessler, C.; Gao, H.; Ton-Nu, H.T.; Macdonald, M.T.; Jones, D.S.; Linnik, M.D. Anti-inflammatory effects of LJP 1586 [Z-3-fluoro-2-(4-methoxybenzyl)allylamine hydrochloride], an amine-based inhibitor of semicarbazide-sensitive amine oxidase activity (2008), J. Pharmacol. Exp. Ther., 324, 867-875.
[Lee 2008b] Lee, S.A.; Hwang, J.S.; Han, X.H.; Lee, C.; Lee, M.H.; Choe, S.G.; Hong, S.S.; Lee, D.; Lee, M.K.; Hwang, B.Y. Methylpiperate derivatives from Piper longum and their inhibition of monoamine oxidase (2008), Arch. Pharm. Res., 31, 679-683.
[Upadhyay 2009] Upadhyay, A.K.; Edmondson, D.E. Development of spin-labeled pargyline analogues as specific inhibitors of human monoamine oxidases A and B (2009), Biochemistry, 48, 3928-3935.
[Prins 2009] Prins, L.H.; Petzer, J.P.; Malan, S.F. Synthesis and in vitro evaluation of pteridine analogues as monoamine oxidase B and nitric oxide synthase inhibitors (2009), Bioorg. Med. Chem., 17, 7523-7530.
[Jia 2010] Jia, Z.; Wei, S.; Zhu, Q. Monoamine oxidase inhibitors: benzylidene-prop-2-ynyl-amines analogues (2010), Biol. Pharm. Bull., 33, 725-728.
[Geldenhuys 2010] Geldenhuys, W.J.; Darvesh, A.S.; Funk, M.O.; Van der Schyf, C.J.; Carroll, R.T. Identification of novel monoamine oxidase B inhibitors by structure-based virtual screening (2010), Bioorg. Med. Chem. Lett., 20, 5295-5298.
[Goekhan-Kelekci 2009] Goekhan-Kelekci, N.; Simsek, O.O.; Ercan, A.; Yelekci, K.; Sahin, Z.S.; I?ik, S.; Ucar, G.; Bilgin, A.A. Synthesis and molecular modeling of some novel hexahydroindazole derivatives as potent monoamine oxidase inhibitors (2009), Bioorg. Med. Chem., 17, 6761-6772.
[Strydom 2010] Strydom, B.; Malan, S.F.; Castagnoli, N.; Bergh, J.J.; Petzer, J.P. Inhibition of monoamine oxidase by 8-benzyloxycaffeine analogues (2010), Bioorg. Med. Chem., 18, 1018-1028.
[Shi 2010] Shi, L.; Yang, Y.; Li, Z.L.; Zhu, Z.W.; Liu, C.H.; Zhu, H.L. Design of novel nicotinamides as potent and selective monoamine oxidase a inhibitors (2010), Bioorg. Med. Chem., 18, 1659-1664.
[Chimenti 2010a] Chimenti, F.; Secci, D.; Bolasco, A.; Chimenti, P.; Granese, A.; Carradori, S.; Maccioni, E.; Cardia, M.C.; Yanez, M.; Orallo, F.; Alcaro, S.; Ortuso, F.; Cirilli, R.; Ferretti, R.; Distinto, S.; Kirchmair, J.; Langer, T. Synthesis, semipreparative HPLC separation, biological evaluation, and 3D-QSAR of hydrazothiazole derivatives as human monoamine oxidase B inhibitors (2010), Bioorg. Med. Chem., 18, 5063-5070.
[Chimenti 2010b] Chimenti, F.; Bolasco, A.; Secci, D.; Chimenti, P.; Granese, A.; Carradori, S.; Yanez, M.; Orallo, F.; Ortuso, F.; Alcaro, S. Investigations on the 2-thiazolylhydrazyne scaffold: synthesis and molecular modeling of selective human monoamine oxidase inhibitors (2010), Bioorg. Med. Chem., 18, 5715-5723.
[Prins 2010] Prins, L.H.; Petzer, J.P.; Malan, S.F. Inhibition of monoamine oxidase by indole and benzofuran derivatives (2010), Eur. J. Med. Chem., 45, 4458-4466.
[BRENDA reference 712076] BRENDA reference 712076 
[Chimenti 2009b] Chimenti, F.; Fioravanti, R.; Bolasco, A.; Chimenti, P.; Secci, D.; Rossi, F.; Yanez, M.; Orallo, F.; Ortuso, F.; Alcaro, S. Chalcones: a valid scaffold for monoamine oxidases inhibitors (2009), J. Med. Chem., 52, 2818-2824.
[Pisani 2009] Pisani, L.; Muncipinto, G.; Miscioscia, T.F.; Nicolotti, O.; Leonetti, F.; Catto, M.; Caccia, C.; Salvati, P.; Soto-Otero, R.; Mendez-Alvarez, E.; Passeleu, C.; Carotti, A. Discovery of a novel class of potent coumarin monoamine oxidase B inhibitors: development and biopharmacological profiling of 7-[(3-chlorobenzyl)oxy]-4-[(methylamino)methyl]-2H-chromen-2-one methanesulfonate (NW-1772) as a highly potent, selective, revers (2009), J. Med. Chem., 52, 6685-6706.
[Pisani 2013] Pisani, L.; Barletta, M.; Soto-Otero, R.; Nicolotti, O.; Mendez-Alvarez, E.; Catto, M.; Introcaso, A.; Stefanachi, A.; Cellamare, S.; Altomare, C.; Carotti, A. Discovery, biological evaluation, and structure-activity and -selectivity relationships of 6'-substituted (E)-2-(benzofuran-3(2H)-ylidene)-N-methylacetamides, a novel class of potent and selective monoamine oxidase inhibitors (2013), J. Med. Chem., 56, 2651-2664.
[Koc 2014] Koc, G.?.; Tan, O.U.; Ucar, G.; Yildirim, E.; Erol, K.; Palaska, E. Synthesis and monoamine oxidase inhibitory activities of some 3-(4-fluorophenyl)-5-aryl-n-substituted-4,5-dihydro-(1H)-pyrazole-1-carbothioamide derivatives (2014), Drug Res., 64, 591-598 .
[Tzvetkov 2017] Tzvetkov, N.T.; Stammler, H.G.; Neumann, B.; Hristova, S.; Antonov, L.; Gastreich, M. Crystal structures, binding interactions, and ADME evaluation of brain penetrant N-substituted indazole-5-carboxamides as subnanomolar, selective monoamine oxidase B and dual MAO-A/B inhibitors (2017), Eur. J. Med. Chem., 127, 470-492 .
[Qazi 2021] Qazi, S.; Naz, A.; Hameed, A.; Osra, F.; Jalil, S.; Iqbal, J.; Shah, S.; Mirza, A. Semicarbazones, thiosemicarbazone, thiazole and oxazole analogues as monoamine oxidase inhibitors Synthesis, characterization, biological evaluation, molecular docking, and kinetic studies (2021), Bioorg. Chem., 115, 116165 .
[Ahmad 2018] Ahmad, S.; Zaib, S.; Jalil, S.; Shafiq, M.; Ahmad, M.; Sultan, S.; Iqbal, M.; Aslam, S.; Iqbal, J. Synthesis, characterization, monoamine oxidase inhibition, molecular docking and dynamic simulations of novel 2,1-benzothiazine-2,2-dioxide derivatives (2018), Bioorg. Chem., 80, 498-510 .
[Qhobosheane 2019] Qhobosheane, M.; Legoabe, L.; Petzer, A.; Petzer, J. The monoamine oxidase inhibition properties of C6-mono- and N3/C6-disubstituted derivatives of 4(3H)-quinazolinone (2019), Bioorg. Chem., 85, 60-65 .
[Chirkova 2018] Chirkova, Z.; Kabanova, M.; Filimonov, S.; Abramov, I.; Petzer, A.; Engelbrecht, I.; Petzer, J.; Yu Suponitsky, K.; Veselovsky, A. An investigation of the monoamine oxidase inhibition properties of pyrrolo[3,4-f]indole-5,7-dione and indole-5,6-dicarbonitrile derivatives (2018), Drug Dev. Res., 79, 81-93 .
[Yang 2017] Yang, D.; Wang, R.; Zhu, J.; Cao, Q.; Qin, J.; Zhu, H.; Qian, S. Synthesis, crystal structures, molecular docking, vitro monoamine oxidase-B inhibitory activity of transition metal complexes with 2-{4-[bis (4-fluorophenyl)methyl]piperazin-1-yl} acetic acid (2017), J. Mol. Struct., 1128, 493-498 .
[Ramsay 2018] Ramsay, R.; Albreht, A. Kinetics, mechanism, and inhibition of monoamine oxidase (2018), J. Neural Transm., 125, 1659-1683 .